Organism: Homo sapiens

Regulation collected from pathway and interaction resources:
- PRIM1 (DNA primase small subunit) activates [this gene product] [HINT, HuRI, IntAct, Wang; PMID 24043831, 25550159, 26975377, 28757209, 33961781, 34719824, 35578024, 35830881, 37069376, 37506699, 38335062, 32296183]
- Signalling regulators without a cited paper, each activates [this gene product]: PAK1 [Wang]
- AR (Androgen receptor) regulates transcription of [this gene product] [HTRIdb; PMID 20610535]
- Transcription factors without a cited paper, each regulates transcription of [this gene product]: E2F1, E2F4 [PAZAR, RegNetwork, TRED, DoRothEA confidence A]
- Small molecules without a cited paper, each acts on [this gene product]: 119182, 60750, 6253, 657237 [CancerDrugsDB]
- Binding partners, no direction known: RPA2 [DIP, IntAct; PMID 20643958]

Intercellular roles and location: intracellular

Target: PRIM2
Identifier: P49643
Protein name: DNA primase large subunit